C-X3-C motif chemokine 1
KEGG ortholog K05508
Symbol: CX3CL1, NTT

Pathways
Cytokine-cytokine receptor interaction (map04060)
Viral protein interaction with cytokine and cytokine receptor (map04061)
Chemokine signaling pathway (map04062)
Efferocytosis (map04148)
TNF signaling pathway (map04668)
Human cytomegalovirus infection (map05163)

Functional classification
KEGG Orthology (KO) > Brite Hierarchies > Protein families: signaling and cellular processes > Cytokines and neuropeptides
Cytokines and neuropeptides > Cytokines > Chemokines

Genes in model organisms
Homo sapiens (human): CX3CL1
Mus musculus (house mouse): Cx3cl1
Rattus norvegicus (rat): Cx3cl1

References
Bazan JF et al. A new class of membrane-bound chemokine with a CX3C motif. Nature 385:640-4 (1997) PMID:9024663
